2-Octaprenylphenol (5 repeating units) (cpd15203) in ModelSEED biochemistry

formula C36H54O, charge 0, mass 502.0

BiGG 2oph_5

Formed in:
- H+ + 3-Octaprenyl-4-hydroxybenzoate (5 repeating units) <=> CO2 + 2-Octaprenylphenol (5 repeating units) (rxn09569)
Consumed in:
- 0.5 O2 + 2-Octaprenylphenol (5 repeating units) <=> 2-Octaprenyl-6-hydroxyphenol (5 repeating units) (rxn09568)